*Fatty Acid Degradation in Trypanosoma cruzi Dm28c
Subsystem of iIS312_Trypomastigote, a genome-scale metabolic model of Trypanosoma cruzi Dm28c. It holds 15 reactions and 10 genes.

1. Fatty-acid--CoA ligase (gamla) (FACOAL1)
   ATP C10H12N5O13P3 + CoA + Gamma linolenic acid 183 <-> AMP C10H12N5O7P + Gamma Linoyl CoA n C1836 9 12CoA + Diphosphate  (cytosol)
   Genes: TCDM_06202 or TCDM_06206 or TCDM_06208 or TCDM_06209 or TCDM_07463 or TCDM_07762 or TCDM_11993

2. Fatty-acid--CoA ligase (alpla) (FACOAL2)
   Alpha linolenic acid 183 + ATP C10H12N5O13P3 + CoA <-> Alpha Linoyl CoA n C1839 12 15CoA + AMP C10H12N5O7P + Diphosphate  (cytosol)
   Genes: TCDM_06202 or TCDM_06206 or TCDM_06208 or TCDM_06209 or TCDM_07463 or TCDM_07762 or TCDM_11993

3. Fatty acid  CoA ligase  tetradecanoate (FACOAL140)
   ATP C10H12N5O13P3 + CoA + Tetradecanoate (n-C14:0) <-> AMP C10H12N5O7P + Diphosphate + Tetradecanoyl-CoA (n-C14:0CoA)  (cytosol)
   Genes: TCDM_06202 or TCDM_06206 or TCDM_06208 or TCDM_06209 or TCDM_07463 or TCDM_07762 or TCDM_11993

4. Fatty acid  CoA ligase  octadecanoate (FACOAL180_2), EC 6.2.1.3
   ATP C10H12N5O13P3 + CoA + Octadecanoate (n-C18:0) <-> AMP C10H12N5O7P + Diphosphate + Stearyl CoA n C180CoA  (cytosol)
   Genes: TCDM_06202 or TCDM_06206 or TCDM_06208 or TCDM_06209 or TCDM_07463 or TCDM_07762 or TCDM_11993

5. Fatty-acid--CoA ligase (octadecenoate) (FACOAL181_2)
   ATP C10H12N5O13P3 + CoA + Octadecenoate (n-C18:1) <-> AMP C10H12N5O7P + Oleoyl CoA n C1819CoA + Diphosphate  (cytosol)
   Genes: TCDM_06202 or TCDM_06206 or TCDM_06208 or TCDM_06209 or TCDM_07463 or TCDM_07762 or TCDM_11993

6. Fatty-acid--CoA ligase (octadecynoate) (FACOAL182_1)
   ATP C10H12N5O13P3 + CoA + Octadecadienoate n C182 <-> AMP C10H12N5O7P + Linoleoyl CoA n C1829 12CoA + Diphosphate  (cytosol)
   Genes: TCDM_06202 or TCDM_06206 or TCDM_06208 or TCDM_06209 or TCDM_07463 or TCDM_07762 or TCDM_11993

7. 3-hydroxyacyl-CoA dehydrogenase (acetoacetyl-CoA) (HACD1m_1)
   Acetoacetyl-CoA + H+ + NADH -> S 3 Hydroxybutyryl CoA + NAD+  (mitochondria)
   Genes: TCDM_04758 Closed in the default model.

8. Acyl-CoA dehydrogenase (16:0) (ACOADH160_m)
   FAD + Palmitoyl-CoA (n-C16:0CoA) -> FADH2 + Trans-Hexadec-2-enoyl-CoA  (mitochondria)
   Genes: TCDM_06407 or TCDM_14107

9. Tetradecanoyl-CoA dehydrogenase (TDCOADm)
   FAD + Tetradecanoyl-CoA (n-C14:0CoA) -> FADH2 + Trans Tetradec 2 enoyl CoA  (mitochondria)
   Genes: TCDM_06407 or TCDM_14107

10. Dodecanoyl-CoA dehydrogenase (DDCOADm)
   Dodecanoyl CoA n C120CoA + FAD -> Trans Dodec 2 enoyl CoA + FADH2  (mitochondria)
   Genes: TCDM_06407 or TCDM_14107

11. Decanoyl-CoA dehydrogenase (DCCOADm)
   Decanoyl CoA + FAD -> Trans Dec 2 enoyl CoA + FADH2  (mitochondria)
   Genes: TCDM_06407 or TCDM_14107

12. Octanoyl-CoA dehydrogenase (OCCOADm)
   FAD + Octanoyl-CoA (n-C8:0CoA) -> FADH2 + Trans Oct 2 enoyl CoA  (mitochondria)
   Genes: TCDM_06407 or TCDM_14107

13. Hexanoyl-CoA dehydrogenase (HXCOADm)
   FAD + Hexanoyl-CoA (n-C6:0CoA) -> FADH2 + Trans Hex 2 enoyl CoA  (mitochondria)
   Genes: TCDM_06407 or TCDM_14107

14. Butyryl-CoA dehydrogenase (BTCOADm)
   Butanoyl-CoA + FAD -> Trans But 2 enoyl CoA + FADH2  (mitochondria)
   Genes: TCDM_06407 or TCDM_14107

15. Fatty acid  CoA ligase  hexadecanoate (FACOAL160), EC 6.2.1.3
   ATP C10H12N5O13P3 + CoA + Hexadecanoate (n-C16:0) <-> AMP C10H12N5O7P + Palmitoyl-CoA (n-C16:0CoA) + Diphosphate  (cytosol)
   Genes: TCDM_06202 or TCDM_06206 or TCDM_06208 or TCDM_06209 or TCDM_07463 or TCDM_07762 or TCDM_11993